Relations of Homo sapiens IMPACT in Comparative Toxicogenomics Database, through Pathway Commons
Gene-to-gene relations here were derived automatically, often by joining two papers through a shared chemical. They need not mean that one gene acts on the other.

IMPACT has its expression controlled by PIK3CA [PMID 20453058].
IMPACT has its state changed by AQP7 [PMID 11972053, 32406909]; AQP9 [PMID 11972053, 19341753, 32406909]; AS3MT [PMID 28537708, 32406909]; CTSL [PMID 23968587, 32406909]; GSTO1 [PMID 16930657, 32406909]; PNP [PMID 12928150, 19248796, 32406909]; SLCO1B1 [PMID 16479312, 32406909].
IMPACT is affected by 2,3,7,8-tetrachlorodibenzodioxine [PMID 20106945, 21632981]; CGP 52608 [PMID 28238834]; Resveratrol [PMID 23557933]; all-trans-retinoic acid [PMID 33167477]; aristolochic acid A [PMID 33212167]; arsenite(3-) [PMID 32406909]; benzo[a]pyrene [PMID 27901495]; cadmium atom [PMID 24376830]; cyclosporin A [PMID 27989131]; fulvestrant [PMID 31601247]; methylmercury chloride [PMID 28001369]; paracetamol [PMID 21420995]; sunitinib [PMID 31533062]; valproic acid [PMID 23179753, 27188386].
IMPACT is in a complex with G3BP1; RORA.